DUMP biosynthesis in Salmonella paratyphi B (strain ATCC BAA-1250 / SPB7)

Class: Pyrimidine metabolism

Sub-pathway: dUMP from dCTP (dUTP route)
Step 1 of 2: dCTP deaminase, gene dcd (SPAB_00907), UniProt A9N7M1, EC 3.5.4.13
  dCTP + H2O + H(+) = dUTP + NH4(+) [RHEA:22680]
  Evidence for the pathway: by sequence model
Step 2 of 2: Deoxyuridine 5'-triphosphate nucleotidohydrolase, gene dut (SPAB_04630), UniProt A9MVN5, EC 3.6.1.23
  dUTP + H2O = dUMP + diphosphate + H(+) [RHEA:10248]
  Cofactors: Mg(2+)
  Function: This enzyme is involved in nucleotide metabolism: it produces dUMP, the immediate precursor of thymidine nucleotides and it decreases the intracellular concentration of dUTP so that uracil cannot be incorporated into DNA.
  Evidence for the pathway: by sequence model
